Organism: Homo sapiens

Complexes listed under this subunit:
- [this subunit] x2 [PDB; PDB:1oqj]

Subunit: GMEB1